Protein-L-Asparagine (cpd27936) in ModelSEED biochemistry

formula C4H7N2O2R2, charge 1; SMILES *[NH2+][C@@H](CC(N)=O)C(*)=O

Synonyms: -Asn-; ASPARAGINE; Asn; Asp(NH2); L-asparagine residue; L-asparaginyl; N; a [hypoxia inducible factor (HIF) alpha subunit]-L-asparagine

MetaCyc HIF-alpha-subunit-L-asparagines, Protein-L-Asparagine; ChEBI 50347

Consumed in:
- OLIGOSACCHARIDE-DIPHOSPHODOLICHOL + Protein-L-Asparagine <=> H+ + Dolichyl diphosphate + Glycoprotein-Asn-oligosaccharides (rxn17504, EC 2.4.1.119, 2.4.99.18)
- UDP-N-acetylglucosamine + Protein-L-Asparagine <=> UDP + H+ + CPD-8541 (rxn17618, EC 2.4.1.94)
- (N-acetylgalactosaminyl)2-(glucosaminyl)N-acetylgalactosaminyl-(N-acetylgalactosaminyl)2- N,N'-diacetylbacillosaminyl-diphospho-di-trans,octa-cis-undecaprenol + Protein-L-Asparagine <=> H+ + Bactoprenyl diphosphate + Protein-heptasaccharide-L-asn (rxn23537, EC 2.4.1.-)
- (N-acetylgalactosaminyl)2-(glucosaminyl)N-acetylgalactosaminyl-(N-acetylgalactosaminyl)2- N,N'-diacetylbacillosaminyl-diphospho-di-trans,octa-cis-undecaprenol + Protein-L-Asparagine <=> H+ + tritrans,heptacis-Undecaprenyl diphosphate + Protein-heptasaccharide-L-asn (rxn42557, EC 2.4.99.19)
- Protein-L-Asparagine + Archaeal-dolichyl-phosphooligosaccharide <=> H+ + Glycoprotein-Asn-oligosaccharides + CPD-18234 (rxn43692, EC 2.4.99.21)
- Protein-L-Asparagine + omega-saturated C55 dolichol phosphate oligosaccharide <=> H+ + Glycoprotein-Asn-oligosaccharides + omega-saturated C55 dolichol phosphate (rxn44207)
- Protein-L-Asparagine + methyl-O-4-beta-D-GlcA-(1->4)-alpha-D-GalA-(1->4)-beta-D-GlcA-(1->4)-beta-D-Glc-DolP <=> H+ + omega-saturated C55 dolichol phosphate + N-tetrasaccharide-protein-H-volcanii (rxn44564)
- Protein-L-Asparagine + 6-(L-threonyl)-2-acetamido-2-deoxy-beta-uronatemannosyl-(1->4)-2,3-diacetamido-2,3-dideoxy-beta-D-uronateglucosyl-(1->3)-N-acetyl-alpha-D-glucosaminyl-(C55 omega-saturated dolichyl phosphate) <=> H+ + omega-saturated C55 dolichol phosphate + N-Glycoprotein-M-voltae (rxn47292)
- Protein-L-Asparagine + CPD-18076 <=> H+ + Dolichyl diphosphate + CPD-18077 (rxn47995)
- O2 + 2-Oxoglutarate + Protein-L-Asparagine <=> CO2 + Succinate + (3S)-3-hydroxy-L-asparagine residue (rxn57882)
- OLIGOSACCHARIDE-DIPHOSPHODOLICHOL [inside] + Protein-L-Asparagine [inside] <=> H+ [inside] + Dolichyl diphosphate [outside] + Glycoprotein-Asn-oligosaccharides [inside] (rxn59289)
- Protein-L-Asparagine [inside] + Archaeal-dolichyl-phosphooligosaccharide [inside] <=> H+ [inside] + Glycoprotein-Asn-oligosaccharides [inside] + omega-saturated C55 dolichol phosphate [outside] (rxn59330)
- Protein-L-Asparagine [inside] + CPD-18076 [inside] <=> H+ [inside] + Dolichyl diphosphate [outside] + CPD-18077 [inside] (rxn59360)